Organism: Geobacillus kaustophilus HTA426
Source: RegPrecise 3
Regulator type: RNA regulatory element
Size: 6 genes in 2 operons
Method: comparative genomics reconstruction; positions are relative to the first gene's start codon

Regulated operons:
- ydaO. Element: AATATTTAGCGCTGA... at -233 (score 93.5). Genes: ydaO (GK0213): Putative metabolite transporter, COG0531.
- GK3249-kdpA-kdpB-kdpC-kdpD. Element: TCCCTAAAGATCGCT... at -349 (score 100.9). Genes: GK3249: Hypothetical protein; kdpA (GK3248): Potassium-transporting ATPase A chain (EC 3.6.3.12) (TC 3.A.3.7.1); kdpB (GK3247): Potassium-transporting ATPase B chain (EC 3.6.3.12) (TC 3.A.3.7.1); kdpC (GK3246): Potassium-transporting ATPase C chain (EC 3.6.3.12) (TC 3.A.3.7.1); kdpD (GK3245): Osmosensitive K+ channel histidine kinase KdpD (EC 2.7.3.-).

Regulon: ydaO-yuaA regulon
Biological process: Cell wall metabolism; Osmotic stress response
Regulator family: RF00379
Regulog: ydaO-yuaA - Bacillales
